EC 4.4.1.B1: holocytochrome-c1 synthase (BRENDA)
Reaction: holocytochrome c1 = apocytochrome c1 + heme
Class: Lyases > Carbon-sulfur lyases > Carbon-sulfur lyases (only sub-subclass identified to date)
Synonyms: CC1HL, cytochrome c1 synthetase, HCCS, Holocytochrome c-type synthase, holocytochrome-c1 synthase
KEGG pathways: Porphyrin metabolism

Protein in Saccharomyces cerevisiae: studied in [Zollner 1992, Steiner 1995, Bernard 2003, Corvest 2010]; CYT2 (Q00873) [Steiner 1996]
Reaction and mechanism in Saccharomyces cerevisiae: holocytochrome c1 = apocytochrome c1 + heme (similar enzyme EC 4.4.1.17) [Zollner 1992, Steiner 1995, Steiner 1996, Bernard 2003]
Substrates and products in Saccharomyces cerevisiae: apocytochrome c1 + heme -> holocytochrome c1 [Zollner 1992, Steiner 1995, Steiner 1996, Corvest 2010]; Saccharomyces cerevisiae has another, similar enzyme: cytochrome-c-heme lyase, encoded by gene CYT2 [Zollner 1992]; apocytochrome c1 + heme -> holocytochrome c1 (no activity with apocytochrome c as substrate) [Bernard 2003]; enzyme does not require the presence of putative redox protein Cyc2p, which is dedicated to the reaction of holocytochrome-c synthase, EC 4.4.1.17. A cytochrome c1 mutant with a CAPCH heme-binding site instead of the wild-type CAACH is strictly dependent upon Cyc2p for assembly. Overexpression of CC1HL, as well as mutations of the proline in the CAPCH site to H, L, S, or T residues, can bypass the absence of Cyc2p. The identity of the second intervening residue in the CXXCH motif is key in determining the holocytochrome-c synthase-dependent versus holocytochrome-c1 synthase-dependent assembly of holocytochrome c1 [Corvest 2010]
Molecular weight in Saccharomyces cerevisiae: comparison of the amino acid sequence with Saccharomyces cerevisiae and Neurospora crassa cytochrome-c-heme lyases [Zollner 1992]
Names used in Saccharomyces cerevisiae: CC1HL [Zollner 1992, Steiner 1995, Steiner 1996, Bernard 2003]; cytochrome c1 synthetase [Zollner 1992, Steiner 1995, Steiner 1996, Bernard 2003]

References:
[Zollner 1992] Zollner, A.; R๖del, G.; Haid, A. Molecular cloning and characterization of the Saccharomyces cerevisiae CYT2 gene encoding cytochrome-c1-heme lyase (1992), Eur. J. Biochem., 207, 1093-1100.
[Steiner 1995] Steiner, H.; Zollner, A.; Haid, A.; Neupert, W.; Lill, R. Biogenesis of mitochondrial heme lyases in yeast. Import and folding in the intermembrane space (1995), J. Biol. Chem., 270, 22842-22849.
[Steiner 1996] Steiner, H.; Kispal, G.; Zollner, A.; Haid, A.; Neupert, W.; Lill, R. Heme binding to a conserved Cys-Pro-Val motif is crucial for the catalytic function of mitochondrial heme lyases (1996), J. Biol. Chem., 271, 32605-32611.
[Bernard 2003] Bernard, D.G.; Gabilly, S.T.; Dujardin, G.; Merchant, S.; Hamel, P.P. Overlapping specificities of the mitochondrial cytochrome c and c1 heme lyases (2003), J. Biol. Chem., 278, 49732-49742.
[Corvest 2010] Corvest, V.; Murrey, D.A.; Bernard, D.G.; Knaff, D.B.; Guiard, B.; Hamel, P.P. c-type cytochrome assembly in Saccharomyces cerevisiae: a key residue for apocytochrome c1/lyase interaction (2010), Genetics, 186, 561-571.